Protein ubiquitination in Hoolock hoolock (Western hoolock gibbon) (Bunopithecus hoolock)

Class: Protein modification

Member: Tripartite motif-containing protein 5, gene TRIM5, UniProt Q2YEM8, EC 2.3.2.27
  S-ubiquitinyl-[E2 ubiquitin-conjugating enzyme]-L-cysteine + [acceptor protein]-L-lysine = [E2 ubiquitin-conjugating enzyme]-L-cysteine + N(6)-ubiquitinyl-[acceptor protein]-L-lysine.
  Location: Cytoplasm. Nucleus
